# Flordipine (USAN/INN)
KEGG drug D04193

Properties:
  Formula: C26H33F3N2O5
  Exact mass: 510.2342
  Mol weight: 510.54

Efficacy:
  Antihypertensive, Calcium channel blocker

Targets:
  CACNA1-L

Pathways of the targets:
  Calcium signaling pathway (hsa04020)
  Cardiac muscle contraction (hsa04260)
  Adrenergic signaling in cardiomyocytes (hsa04261)
  Vascular smooth muscle contraction (hsa04270)

Class:
  Cardiovascular agent
  DG01575  Calcium channel blocker
  DG03231  Antihypertensive
  DG01928  Dihydropyridine calcium channel blocker

Classification:
  Drug groups > Cardiovascular agent > DG01575  Calcium channel blocker
  Drug groups > Cardiovascular agent > DG03231  Antihypertensive > DG01928  Dihydropyridine calcium channel blocker
  Target-based classification of drugs > Ion channels > Voltage-gated ion channels > Calcium channels > CACNA1-L

Comment:
  Dihydropyridine derivative

Cross-references:
  CAS: 77590-96-6
  PubChem: 47206139
  ChEBI: 177726
  LigandBox: D04193
  NIKKAJI: J33.088D
